Possible representation illustrating fundamental mechanism of angiogenesis activated coagulation pathway in Covid-19 disease- a
An Integrated Approach of the Potential Underlying Molecular Mechanistic Paradigms of SARS-CoV-2-Mediated Coagulopathy. Anmol Goyal, et al. Indian J Clin Biochem. 2021 Apr 15 :1-17. PMC8047580, F4

Possible representation illustrating fundamental mechanism of angiogenesis activated coagulation pathway in Covid-19 disease- a. SARS-CoV-2 infection causes hypoxia which activates major molecular sensor, mainly hypoxia induced genes (HIFs), b. HIF-1 is known to increase VEGF levels which in turn, activate VEGF receptor 2 (VEGFR2) on endothelial cells in an autocrine and paracrine manner. The activated VEGFR2 further supports endothelial cell survival, proliferation and migration via varied signalling pathways, c. Infact, VEGF-VEGFR2 induction carries out PI3K/AKT/PKB signalling for the survival of endothelial cells. d. Further, VEGFR2 activation promotes endothelial cell migration pathway by mediating P38/MAPK signalling mechanism, e. Additionally, VEGF-VEGFR2 favors Ras/Raf/Mek/Erk signalling for the proliferation of endothelial cells, f. Interestingly, these signalling mechanisms promote TF dependent coagulation pathway by stimulating the formation of TF-VIIa complex which generates active factor Xa through the involvement of VIIIa and Ca2+. The active factor, Xa is required for the synthesis of cross-linked fibrin clots, necessary for the thrombus synthesis. The dashed arrow ( ) illustrates respective mechanism occurs through a number of steps and solid arrow ( ) denotes universal switch of signal from one active component to another component. Green arrow ( ) describes activation whereas red blunt arrow ( ) describes inhibition. Abbreviations- Covid-19– coronavirus disease 2019, SARS-CoV-2– severe acute respiratory syndrome coronavirus 2, VEGF– vascular endothelial growth factor, VEGFR2– vascular endothelial growth factor receptor 2, PI3K– phosphoinositide-3-kinases, AKT/PKB– protein kinase B, P38MAPK– p38 mitogen-activated protein kinases, Ras– rat sarcoma, Raf– rapidly accelerated fibrosarcoma, Mek– mitogen-activated protein kinase kinase, Erk– extracellular signal-regulated kinases, TF– tissue factor, Ca2+– calcium ions
